Relations of Homo sapiens RAG2 in PhosphoSitePlus, through Pathway Commons

RAG2 has its phosphorylation controlled by PRKDC [PMID 17562296].